Curated chemical-gene interactions, Comparative Toxicogenomics Database
Organism: Homo sapiens

The compound results in increased activity of protein:
- NR1I3 (PMID 28927721)

Interactions in context:
- the compound inhibits the reaction [Dihydrotestosterone binds to and results in increased activity of AR protein] (PMID 27561732)
- UGT2B15 protein results in increased metabolism of the compound (PMID 7835232)

Compound: 4-benzylphenol (MeSH C031961)
